Type: peptide

Targets:
V1A receptor [AVPR1A] (antagonist; pKi 9.1; human; PMID 9884074)
V1B receptor [AVPR1B] (antagonist; pKi 8.2; human; PMID 9884074)
V2 receptor [AVPR2] (antagonist; pKi 6.4-6.7; human; PMID 9884074, 11012895)

Ligand: d[Pen1,Tyr(Me)2]AVP